EC 2.4.1.341: alpha-1,2-colitosyltransferase (BRENDA)
Synonyms: alpha1,2-ColT, wbgN
MetaCyc pathways: Escherichia coli serotype O:55/Salmonella enterica serotype O:50 O antigen biosynthesis

Wu, Z.; Zhao, G.; Li, T.; Qu, J.; Guan, W.; Wang, J.; Ma, C.; Li, X.; Zhao, W.; Wang, P.G.; Li, L. Biochemical characterization of an alpha1,2-colitosyltransferase from Escherichia coli O55:H7 (2015), Glycobiology, 26, 493-500.
Organisms: Escherichia coli, Escherichia coli O55:H5
Natural substrates and products: GDP-beta-L-colitose + beta-D-galactopyranosyl-(1->3)-N-acetyl-D-glucosamine -> GDP + alpha-L-colitosyl-(1->2)-beta-D-galactosyl-(1->3)-N-acetyl-D-glucosamine (beta-D-galactopyranosyl-(1->3)-N-acetyl-D-glucosamine i.e. lacto-N-biose. The enzyme participates in the biosynthesis of an O-antigen) [Escherichia coli, Escherichia coli O55:H5]
Substrates and products: GDP-beta-L-colitose + beta-D-galactopyranosyl-(1->3)-N-acetyl-D-glucosamine -> GDP + alpha-L-colitosyl-(1->2)-beta-D-galactosyl-(1->3)-N-acetyl-D-glucosamine (beta-D-galactopyranosyl-(1->3)-N-acetyl-D-glucosamine i.e. lacto-N-biose. The enzyme is highly specific towards the acceptor, exclusively recognizing lacto-N-biose, but can accept GDP-L-fucose as the donor with almost the same activity as with GDP-beta-L-colitose) [Escherichia coli, Escherichia coli O55:H5]; GDP-L-fucose + beta-D-galactopyranosyl-(1->3)-N-acetyl-D-glucosamine -> GDP + alpha-L-fucosyl-(1->2)-beta-D-galactosyl-(1->3)-N-acetyl-D-glucosamine (beta-D-galactopyranosyl-(1->3)-N-acetyl-D-glucosamine i.e. lacto-N-biose. The enzyme is highly specific towards the acceptor, exclusively recognizing lacto-N-biose, but can accept GDP-L-fucose as the donor with almost the same activity as with GDP-beta-L-colitose) [Escherichia coli, Escherichia coli O55:H5]
Metals and ions: the enzyme does not require a metal ion [Escherichia coli]
KM: 0.76 mM for GDP-beta-L-colitose (pH 8.0, 37°C) [Escherichia coli]; 1.3 mM for GDP-L-fucose (pH 8.0, 37°C) [Escherichia coli]; 1.4 mM for beta-D-galactopyranosyl-(1->3)-N-acetyl-D-glucosamine (pH 8.0, 37°C) [Escherichia coli]
kcat: 0.087 s-1 for beta-D-galactopyranosyl-(1->3)-N-acetyl-D-glucosamine (pH 8.0, 37°C) [Escherichia coli]; 0.147 s-1 for GDP-beta-L-colitose (pH 8.0, 37°C) [Escherichia coli]; 0.2 s-1 for GDP-L-fucose (pH 8.0, 37°C) [Escherichia coli]
kcat/KM: 0.062 mM-1 s-1 for beta-D-galactopyranosyl-(1->3)-N-acetyl-D-glucosamine (pH 8.0, 37°C) [Escherichia coli]; 0.15 mM-1 s-1 for GDP-L-fucose (pH 8.0, 37°C) [Escherichia coli]; 0.193 mM-1 s-1 for GDP-beta-L-colitose (pH 8.0, 37°C) [Escherichia coli]
Localisation: membrane [Escherichia coli]
Subunits: x * 30000, N-terminal Histagged, SDS-PAGE [Escherichia coli]
Molecular weight: 30000 Da (x * 30000, N-terminal Histagged, SDS-PAGE) [Escherichia coli]
pH optimum: 7.5-9 [Escherichia coli]
pH range: 10.2 (about 60% of maximal activity) [Escherichia coli]
Cloning: the gene cloned into pQE80 L for expression [Escherichia coli]
Names used: alpha1,2-ColT [Escherichia coli]; wbgN [Escherichia coli]